Pathway: CMP-3-deoxy-D-manno-octulosonate biosynthesis
Organism: Arabidopsis thaliana (Mouse-ear cress)

Class: Nucleotide-sugar biosynthesis

Sub-pathway: CMP-3-deoxy-D-manno-octulosonate from 3-deoxy-D-manno-octulosonate and CTP
Step 1 of 1: 3-deoxy-manno-octulosonate cytidylyltransferase, mitochondrial, gene KDSB (At1g53000), UniProt Q9C920, EC 2.7.7.38
  3-deoxy-alpha-D-manno-oct-2-ulosonate + CTP = CMP-3-deoxy-beta-D-manno-octulosonate + diphosphate [RHEA:23448] PMID:19914588
  Cofactors: Mg(2+)
  Regulation: Inhibited by 2beta-deoxy-Kdo.
  Location: Mitochondrion outer membrane; Peripheral membrane protein
  Function: Catalyzes the production of the sugar nucleotide CMP-3-deoxy-D-manno-octulosonate (CMP-KDO). CTP is the preferred nucleotide donor, but it can partially be replaced with UTP. Activates KDO during the biosynthesis of rhamnogalacturonan II (RG-II), a structurally complex pectic polysaccharide of the primary cell wall. RG-II is essential for the cell wall integrity of rapidly growing tissues and pollen tube growth and elongation.
  Evidence for the pathway: curator inference
